Copper
Penaeus chinensis, Comparative Toxicogenomics Database, MeSH D003300

Copper results in increased expression of mRNA:
- FTH1 (PMID 16621097)
